GPAA1 (glycosylphosphatidylinositol anchor attachment protein 1 homolog (yeast))
Signalling relations curated in SPIKE. Organism: Homo sapiens.

Member of: GPI transamidase (complex)
Interacts with: PIN1 (IP) [PMID 16169070, 16713569]; EIF3E (IP) [PMID 16169070]; GRIK2 (Y2H) [PMID 16169070]; GRIK5 (IP) [PMID 16169070]; INTS6 (Y2H) [PMID 16169070]; PIGK (IP) [PMID 16189514]; PRR13 (Y2H) [PMID 16169070]